Curated chemical-gene interactions, Comparative Toxicogenomics Database
Organism: Homo sapiens

The compound results in increased expression of protein:
- H2AX (PMID 34396909)

Interactions in context:
- diphenyleneiodonium inhibits the reaction [the compound results in increased expression of H2AX protein] (PMID 34396909)
- the compound binds to and results in decreased activity of PARP1 protein (PMID 28001384)
- the compound binds to and results in decreased activity of PARP2 protein (PMID 28001384)

Effects on cell and tissue processes:
- CPI203 promotes the reaction [the compound results in decreased cellular metabolic process], in Ovary, Cell Line, Tumor (PMID 32927276)
- the compound promotes the reaction [CPI203 results in decreased cellular metabolic process], in Ovary, Cell Line, Tumor (PMID 32927276)
- the compound results in decreased cellular metabolic process, in Ovary, Cell Line, Tumor (PMID 32927276)

Compound: niraparib (MeSH C545685)
